# protein-Npi-phosphohistidine---sucrose phosphotransferase
EC 2.7.1.211
Class: Transferases > Transferring phosphorus-containing groups > Phosphotransferases with an alcohol group as acceptor
Systematic name: protein-Npi-phospho-L-histidine:sucrose Npi-phosphotransferase
Also called: scrAB (gene names); sucrose PTS permease; EIIScr; Enzyme IIScr

[Reaction]
- [protein]-Npi-phospho-L-histidine + sucrose[side 1] = [protein]-L-histidine + sucrose 6G-phosphate[side 2]

[Reactions in KEGG]
- Sucrose + Protein N(pi)-phospho-L-histidine <=> Sucrose 6-phosphate + Protein histidine (R00811)

[Substrates]
- [protein]-Npi-phospho-L-histidine; sucrose[side 1]

[Products]
- [protein]-L-histidine; sucrose 6G-phosphate[side 2]

[Pathways]
- Starch and sucrose metabolism (map00500)

[Comment]
- This enzyme is a component (known as enzyme II) of a phosphoenolpyruvate (PEP)-dependent, sugar transporting phosphotransferase system (PTS). The system, which is found only in prokaryotes, simultaneously transports its substrate from the periplasm or extracellular space into the cytoplasm and phosphorylates it. The phosphate donor, which is shared among the different systems, is a phospho-carrier protein of low molecular mass that has been phosphorylated by EC 2.7.3.9 (phosphoenolpyruvate---protein phosphotransferase). Enzyme II, on the other hand, is specific for a particular substrate, although in some cases alternative substrates can be transported with lower efficiency. The reaction involves a successive transfer of the phosphate group to several amino acids within the enzyme before the final transfer to the substrate.

[Orthologs]
- sucrose PTS system EIIBCA or EIIBC component (scrA, sacP, K02810)

[History]
- EC 2.7.1.211 created 1972 as EC 2.7.1.69, part transferred 2016 to EC 2.7.1.211

[References]
- St Martin EJ and Wittenberger CL. Characterization of a phosphoenolpyruvate-dependent sucrose phosphotransferase system in Streptococcus mutans. Infect Immun 24:865-8 (1979) PMID:468378
- Lunsford RD and Macrina FL. Molecular cloning and characterization of scrB, the structural gene for the Streptococcus mutans phosphoenolpyruvate-dependent sucrose phosphotransferase system sucrose-6-phosphate hydrolase. J Bacteriol 166:426-34 (1986) PMID:3009399
- Fouet A et al. Bacillus subtilis sucrose-specific enzyme II of the phosphotransferase system: expression in Escherichia coli and homology to enzymes II from enteric bacteria. Proc Natl Acad Sci U S A 84:8773-7 (1987) PMID:3122206
- Sato Y et al. Characterization and sequence analysis of the scrA gene encoding enzyme IIScr of  the Streptococcus mutans phosphoenolpyruvate-dependent sucrose phosphotransferase system. J Bacteriol 171:263-71 (1989) PMID:2536656
- Titgemeyer F et al. Molecular analysis of the scrA and scrB genes from Klebsiella pneumoniae and plasmid pUR400, which encode the sucrose transport protein Enzyme II Scr of the phosphotransferase system and a sucrose-6-phosphate invertase. Mol Gen Genet 250:197-206 (1996) PMID:8628219
- Jiang L et al. Phosphoenolpyruvate-dependent phosphorylation of sucrose by Clostridium tyrobutyricum ZJU 8235: evidence for the phosphotransferase transport system. Bioresour Technol 101:304-9 (2010) PMID:19726178
